Enzyme: KDR (kinase insert domain receptor)
Species: Homo sapiens
Database: iPTMnet

Substrates (phosphorylation sites) (2):
- FLT4 (fms related receptor tyrosine kinase 4): Y1230 (neXtProt); Y1231 (neXtProt); Y1265 (neXtProt); Y1333 (neXtProt); PMID 12881528
- KDR (kinase insert domain receptor): Y1054 (HPRD); Y1059 (HPRD); Y951 (HPRD); Y996 (HPRD); Y1054 (SIGNOR); Y1059 (SIGNOR); Y1175 (SIGNOR); Y1214 (SIGNOR); Y951 (SIGNOR); Y996 (SIGNOR); Y1054 (UniProt); Y1059 (UniProt); Y1175 (UniProt); Y1214 (UniProt); Y1305 (UniProt); Y1309 (UniProt); Y1319 (UniProt); Y951 (UniProt); Y996 (UniProt); PMID 10579917, 10368301, 17658244, 10102632, 10037737, 11387210, 15962004
